Curated chemical-gene interactions, Comparative Toxicogenomics Database
Organism: Xenopus laevis

Interactions in context:
- the compound inhibits the reaction [[6-fluorotestosterone co-treated with Norgestrel] binds to and results in increased activity of AR.L protein] (PMID 33049310)
- the compound binds to and results in increased activity of ESR1.L protein (PMID 33049310)
- the compound binds to and results in increased activity of ESR2.L protein (PMID 33049310)

Compound: phenothiazine (MeSH C031637)
